MNXR203184: reaction in the MetaNetX namespace

Reaction: 3-nitrobenzaldehyde (MNXM36674) + H2O2 (MNXM732620) = 3-nitrobenzyl alcohol (MNXM36676) + O2 (MNXM735438)
Mass and charge balanced.
Compounds:
- 3-nitrobenzaldehyde (MNXM36674; chebi:231487), C7H5NO3, charge 0, SMILES O=CC1=CC([N+](=O)[O-])=CC=C1
- H2O2 (MNXM732620; chebi:16240), H2O2, charge 0, SMILES [H]OO[H]
- 3-nitrobenzyl alcohol (MNXM36676; chebi:191016), C7H7NO3, charge 0, SMILES O=[N+]([O-])C1=CC=CC(CO)=C1
- O2 (MNXM735438; chebi:15379), O2, charge 0, SMILES O=O

The same reaction in each source database:
- Rhea 80431: 3-nitrobenzyl alcohol + O2 = 3-nitrobenzaldehyde + H2O2
